Organism: Babesia bovis T2Bo
Source: Library of Apicomplexan Metabolic Pathways (LAMP)

Enzymes:
- Hexokinase; EC Number: 2.7.1.1; Gene id: BBOV_I000860
- Mannose-1-phosphate guanylyltransferase; EC Number: 2.7.7.13; Gene id: BBOV_II006730
- Mannose-6-phosphate isomerase; EC Number: 5.3.1.8; Gene id: BBOV_III009640
- Phosphomannomutase; EC Number: 5.4.2.8; Gene id: BBOV_IV009850

Pathway name: Mannose and fructose metabolism

The mannose and fructose metabolism pathway presented here is shorter than the pathway for Toxoplasma gondii. This pathway utilises fructose, a hexose (may be from host) and fructose-6-phosphate, a glycolysis intermediate for the production of important nucleotide sugar GDP-D-mannose in Babesia bovis. This is an essential substrate for glycosylphosphatidylinositol (GPI) anchor biosynthesis and dolichol metabolism. GDP-L-fucose is also synthesised in T. gondii and Plasmodium falciparum, which is missing in Cryptosporidium, Babesia and Theileria species.

Sources and fates of metabolites:
- substrate beta-D-Fructose-6P, from Glycolysis
- product GDP-D-Mannose, used in Dolichol metabolism
- substrate beta-D-Fructose, from Host
- substrate D-Mannose, from Host
